Proposed pathway for PUVA-induced ROS generation and its biological impacts
Slowly Repaired Bulky DNA Damages Modulate Cellular Redox Environment Leading to Premature Senescence. Yujie Zhang, et al. Oxid Med Cell Longev. 2020;2020:5367102. PMC7035574, Figure 6

A proposed pathway for PUVA-induced ROS generation and its biological impacts. PUVA or similar chemotherapy drugs can induce DNA ICL especially in the telomere region. Owing to the high needs for energy and dNTP for DNA synthesis during DNA repair, the PPP was stimulated leading to imbalanced NADPH/NADP+ which then upregulated the expression and activity of NOX as well as mitochondrial biogenesis, causing persistent elevation of endogenous ROS level. The generated ROS caused telomere erosion and might affect adjacent cells and tissues through SASP mechanism, therefore contributing to the occurrence of premature aging.

Automatic matches of the figure's words to Homo sapiens gene names (unchecked): MAGEE1
